11-Hydroxycanthin-6-one
KEGG compound C09212

Properties:
Formula: C14H8N2O2
Exact mass: 236.0586
Mol weight: 236.22

Cross-references:
CAS: 75969-83-4
PubChem: 11403
ChEBI: 165177 715
KNApSAcK: C00001739
NIKKAJI: J264.640D
